Pathway figure: Huntington's disease pathway from KEGG database
Paper: Network analysis of human post-mortem microarrays reveals novel genes, microRNAs, and mechanistic scenarios of potential importance in fighting huntington's disease. Sreedevi Chandrasekaran, et al. Comput Struct Biotechnol J. 2016;14:117-130. PMC5128196, F1
Possible Homo sapiens genes, matched automatically to the figure's text: HT, MSN, SIN3A, REST, HIP1, SP1, TAF4, LIPI, CASP3, SOD2, BAX

Caption: Huntington's disease pathway from KEGG database. Biological processes and genes implicated in the Huntington's disease. Courtesy: Huntington's disease pathway from KEGG database, available at http://www.genome.jp/kegg/pathway/hsa/hsa05016.html retrieved on Apr. 3, 2013.
